Ncoa2 (MGI:MGI:1276533)
GO-CAM causal activity model. Organism: Mus musculus.

Annotated activities:
- Ncoa2 has RNA polymerase II cis-regulatory region sequence-specific DNA binding [PMID 24550004]
- Ncoa2 has RNA polymerase II intronic transcription regulatory region sequence-specific DNA binding [PMID 24550004]
- Ncoa2 has chromatin binding; input Mc2r [PMID 16109736]
- Ncoa2 acts causally upstream of or within regulation of gene expression [PMID 24571987]
- Ncoa2 acts causally upstream of or within regulation of DNA-templated transcription [PMID 12130539]
- Ncoa2 acts causally upstream of or within negative regulation of transcription by RNA polymerase II [PMID 8643509]
- Ncoa2 acts causally upstream of or within response to progesterone (occurs in endometrium) [PMID 24571987]
- Ncoa2 acts causally upstream of or within cellular response to Thyroglobulin triiodothyronine [PMID 24550004]
- Ncoa2 acts causally upstream of or within negative regulation of DNA-templated transcription [PMID 8643509]
- Ncoa2 acts causally upstream of or within positive regulation of transcription by RNA polymerase II [PMID 15383530]
- Ncoa2 has protein binding; input Slc30a9 [PMID 15988012]
- Ncoa2 has protein binding; input Actn2 [PMID 15072553]
- Ncoa2 has protein binding; input Ccnd3 [PMID 12130539]
- Ncoa2 has protein binding; input Nr3c1 [PMID 8643509]
- Ncoa2 has protein binding; input Carm1 [PMID 10381882]
- Ncoa2 has protein binding; input Cdk4 [PMID 12130539]
- Ncoa2 has protein binding; input Dlx2 [PMID 11675124]
- Ncoa2 has protein binding; input Mef2c [PMID 12130539]
- Ncoa2 has signaling receptor binding [PMID 8643509]
- Ncoa2 has transcription coactivator activity [PMID 15072553, PMID 8643509]
Other statements:
- Ncoa2 (located in cytoplasm) [PMID 11675124]
- Ncoa2 (located in nucleus) [PMID 11675124]